UBE2L3
Type: protein
Organism: Homo sapiens
Identifier: P68036
Protein name: Ubiquitin-conjugating enzyme E2 L3

Curated causal relations that act on it:
1. Ub:E1 (UBA1 substrate) (complex: UBA1, Ubiquitin) up-regulates the activity of UBE2L3 by ubiquitination.
  Evidence (PMID 34199813; Homo sapiens): The ubiquitination process is mediated sequentially by three classes of enzymes consisting of a Ub-activating enzyme E1, a Ub-conjugating enzyme E2, and a Ub ligase E3. Ub is first activated by E1 in an adenosine 5′-triphosphate (ATP)-dependent manner t
2. Ub:E1 (UBA6 substrate) (complex: UBA6, Ubiquitin) up-regulates the activity of UBE2L3 by ubiquitination.
  Evidence (PMID 34199813; Homo sapiens): The ubiquitination process is mediated sequentially by three classes of enzymes consisting of a Ub-activating enzyme E1, a Ub-conjugating enzyme E2, and a Ub ligase E3. Ub is first activated by E1 in an adenosine 5′-triphosphate (ATP)-dependent manner t